Cells respond to stress through the unfolded protein response (UPR; right)—which is caused by high levels of unfolded or misfolded proteins—and the integrated stress response (ISR; left)—which has multiple activators
Less translational control, more memory. Graham D Pavitt. eLife. 2013;2:e00895. PMC3667575, Figure 1

Cells respond to stress through the unfolded protein response (UPR; right)—which is caused by high levels of unfolded or misfolded proteins—and the integrated stress response (ISR; left)—which has multiple activators. ISRIB is a small molecule that acts at the intersection of these two responses. UPR stress sensors (blue ovals) localized at the endoplasmic reticulum (ER) and ISR kinases (purple text) receive stress signals (not shown) and relay these (blue arrows) to the cytoplasm and nucleus to reduce the expression of genes. The PERK pathway is involved in both responses; the signal from IRE1 is relayed via a protein called XBP1. ISRIB acts downstream of the phosphorylation of eIF2 (eIF2(αP)) and upstream of the activation of ATF4 (green arrow) and the repression of bulk protein synthesis (red down arrow). Sidrauski et al. show that ISRIB also enhances memory in rats and mice.
